Palmitoyltransferase ZDHHC21 (gene ZDHHC21, UniProt Q8IVQ6, HMDBP12021, locus 9p22.3); also called Zinc finger DHHC domain-containing protein 21, DHHC-21

Organism: Homo sapiens
EC: 2.3.1.225
Specific function: Palmitoylates sex steroid hormone receptors, including ESR1, PGR and AR, thereby regulating their targeting to the plasma membrane. This affects rapid intracellular signaling by sex hormones via ERK and AKT kinases and the generation of cAMP, but does not affect that mediated by their nuclear receptor (By similarity).

Reactions
Palmityl-CoA +protein-cysteine = S-palmitoyl protein+ Coenzyme A + protein-cysteine = S-palmitoyl protein (experimental data)

Associated metabolites
Palmityl-CoA; Coenzyme A

Gene Ontology
Biological process: small molecule metabolic process; nitric oxide metabolic process; regulation of nitric-oxide synthase activity; hair follicle development; peptidyl-L-cysteine S-palmitoylation; sebaceous gland development
Cellular component: integral to membrane; Golgi membrane
Molecular function: metal ion binding; zinc ion binding; palmitoyltransferase activity